MNXR162227: Phospholipase D (14:0/20:5(5Z,8Z,11Z,14Z,17Z)) (phosphatidylethanolamine)

Reaction: 1-tetradecanoyl-2-5,8,11,14,17-eicosapentaenoyl-sn-glycerol-3-phosphate + ethanolamine = Phosphatidylethanolamine(14:0/20:5(5Z,8Z,11Z,14Z,17Z)) + H2O
Not balanced or not checked.
Compounds:
- 1-tetradecanoyl-2-5,8,11,14,17-eicosapentaenoyl-sn-glycerol-3-phosphate (MNXM1093522; biggM:pa140205n3)
- ethanolamine (MNXM218; chebi:57603), C2H8NO, charge 1, SMILES [NH3+]CCO
- Phosphatidylethanolamine(14:0/20:5(5Z,8Z,11Z,14Z,17Z)) (MNXM1093843; biggM:pe140205n3)
- H2O (WATER; mnx:WATER), H2O, charge 0, SMILES [H]O[H]

The same reaction in each source database:
- BiGG PLDPE_MYRS_EPA_c (Phospholipase D (14:0/20:5(5Z,8Z,11Z,14Z,17Z)) (phosphatidylethanolamine)): Ethanolamine + H+ + 1-tetradecanoyl-2-5,8,11,14,17-eicosapentaenoyl-sn-glycerol-3-phosphate = H2O H2O + Phosphatidylethanolamine(14:0/20:5(5Z,8Z,11Z,14Z,17Z))
